Text mining of the figure suggests these Homo sapiens genes: MYD88, IRAK2, IRAK4, IRAK3, IRAK1, TRAF6, RELA, TAB1, TAB2, IL1A

Caption: A schematic illustration of the TLR/IL1/IRAK/NF-κB inflammatory signaling pathway axis. The diagram also displays the potential novel therapeutic targets against inflammation-driven PCa progression. In our lab, we are interested in understanding the role of IRAKs in prostate tumorigenesis as well as evaluating the potential of targeting their signaling pathways. IL1Rs and TLRs are activated by their ligands and/or PAMPs/DAMPs, thus inducing a series of downstream inflammatory signaling cascades regulated by IRAKs at the midstream level. It is worth elucidating the cellular and molecular mechanisms involved in chronic inflammation-driven cancer growth, metastasis, chemoresistance, metabolic reprogramming, stemness, immune evasion, and neuroendocrine (NE) differentiation. Created with BioRender.com
Paper: The Molecular Basis and Clinical Consequences of Chronic Inflammation in Prostatic Diseases: Prostatitis, Benign Prostatic Hyperplasia, and Prostate Cancer. Saheed Oluwasina Oseni, et al. Cancers (Basel). 2023 Jun;15(12). PMC10296711, F8
Pathway figure: Schematic illustration of the TLR/IL1/IRAK/NFKB inflammatory signaling pathway axis
